SynGO synapse annotation of Camk2a
GO-CAM causal activity model. Organism: Rattus norvegicus.
Rationale: The paper uses immunogold electron microscopy to define the localization of Calcium /Calmodulin kinase II alpha in pre- and postsynaptic terminals at rest and following neuronal activity induced by high K+. Figure 2 presents a quantification of the distribution of a-CaMKII immunolabel in three regions of the synapse. A significant fraction of particles can be found in the 200 nm region proximal to the presynatpic membrane and at the dendritic spine. Figures 3a,b show immunogold labeling for a-CaMKII at the periphery of the synaptic vesicle clusters and at the postsynaptic compartment. Figures 4c, d show that immunogold labeling of a-CaMKII is localized at the edge of clustered synaptic vesicles in control terminals (C), but after high K+, label becomes intermingled with declustered vesicle (D). Figures 5a,b show that a-CaMKII immunogold labeling becomes redistributed closer to the active zone after high K+ depolarization.. Experimental description: Hippocampal cell cultures were prepared and maintained as described in Lu et al. (1998). Briefly, hippocampal cells from 21-day old embryonic Sprague-Dawley rats were dissociated and grown on top of a feeder layer of glial cells for 3-4 weeks.
Gene products: Camk2a

Annotated activities:
1. activity of Camk2a [cell-based assay, electron microscopy, immunodetection assay: PMID 17957478]
   occurs in: presynaptic cytosol (part of glutamatergic synapse (part of hippocampal formation)) [PMID 17957478]